Pathway figure: Synthetic Pathway for Compounds 6a–v
Paper: PMC6257394
